Organism: Homo sapiens
Source: CORUM
Cell line: HEK 293T cells
Purification: affinity chromatography technology
Reference: PMID 19376773

Subunits (2):
- GNB4 (G protein subunit beta 4): Guanine nucleotide-binding protein subunit beta-4
- GNG2 (G protein subunit gamma 2): Guanine nucleotide-binding protein G(I)/G(S)/G(O) subunit gamma-2

Complex: G protein beta-gamma dimer (GNB4, GNG2)
Synonyms: GNG2-GNB4 complex
Functions: signal transduction; regulation of G protein-coupled receptor signaling pathway
